Learning from the worm: the effectiveness of protein-bound Moco to treat Moco deficiency
Learning from the worm: the effectiveness of protein-bound Moco to treat Moco deficiency. Aileen K. Sewell, et al. Genes Dev. 2021 Feb 1;35(3-4):177-179. PMC7849358, F1

Diagram of Moco biosynthesis and stabilization with protein binding. The Moco biosynthesis pathway is conserved in eukaryotes, including C. elegans and humans. Loss of Moco biosynthetic enzymes results in the indicated types of Moco deficiency (MoCD). Free, unbound Moco is unstable but is stabilized when bound to proteins (e.g. sulfite oxidase). showed that dietary supplementation with protein-bound Moco was an effective treatment for Moco deficiency in C. elegans. (MOCS1/MOCS2) Molybdenum cofactor synthesis enzymes, (Geph-G) gephyrin G-domain, (Geph-E) gephyrin E-domain (human; orange text), (MOC-1,2,3,4,5) molybdenum cofactor biosynthesis enzymes (C. elegans; green text), (GTP) guanosine triphosphate, (cPMP) cyclic pyranopterin monophosphate, (MPT) molybdopterin, (MPT-AMP) adenylated molybdopterin, (Moco) molybdenum cofactor.

Possible Caenorhabditis elegans genes, matched automatically to the figure's text: moc-5, mocs-1, moc-3, moc-2, moc-1
